MNXR155333: Ubiquinone biosynthesis methyltransferase COQ3

Reaction: 2-Decaprenyl-3-methyl-5-hydroxy-6-methoxy-1,4-benzoquinone (MNXM1091723) + S-adenosyl-L-methionine (MNXM1363767) = S-adenosyl-L-homocysteine (MNXM1102167) + ubiquinone-9 (MNXM1363635)
Not balanced or not checked.
Compounds:
- 2-Decaprenyl-3-methyl-5-hydroxy-6-methoxy-1,4-benzoquinone (MNXM1091723; biggM:2npmhmobq)
- S-adenosyl-L-methionine (MNXM1363767; chebi:59789), C15H23N6O5S, charge 1, SMILES C[S+](CC[C@H]([NH3+])C(=O)[O-])C[C@H]1O[C@@H](N2C=NC3=C2N=CN=C3N)[C@H](O)[C@@H]1O
- S-adenosyl-L-homocysteine (MNXM1102167; chebi:57856), C14H20N6O5S, charge 0, SMILES NC1=NC=NC2=C1N=CN2[C@@H]1O[C@H](CSCC[C@H]([NH3+])C(=O)[O-])[C@@H](O)[C@H]1O
- ubiquinone-9 (MNXM1363635; chebi:18160), C54H82O4, charge 0, SMILES COC1=C(OC)C(=O)C(C/C=C(\C)CC/C=C(\C)CC/C=C(\C)CC/C=C(\C)CC/C=C(\C)CC/C=C(\C)CC/C=C(\C)CC/C=C(\C)CCC=C(C)C)=C(C)C1=O

The same reaction in each source database:
- BiGG COQ3_m (Ubiquinone biosynthesis methyltransferase COQ3): S-Adenosyl-L-homocysteine + H+ + Ubiquinone-9 = S-Adenosyl-L-methionine + 2-Decaprenyl-3-methyl-5-hydroxy-6-methoxy-1,4-benzoquinone
